Alkaline phosphatase isozyme conversion protein (iap, b2753, UniProt P10423)

Organism: Escherichia coli K-12 MG1655
EC: 3.4.11.-
General function: post-translational protein modification
Specific function: This protein, presumably an aminopeptidase, mediates the conversion of E.coli alkaline phosphatase isozyme 1, to isozymes 2 and 3 by removing, one by one, the two N-terminal arginine residues.

Gene Ontology:
Function: aminopeptidase activity; metal ion binding; outer membrane-bounded periplasmic space; post-translational protein modification